Saponins
Homo sapiens, Comparative Toxicogenomics Database, MeSH D012503

Saponins results in decreased phosphorylation of protein:
- AKT1, EIF4EBP1, MTOR, RPS6KB1 (PMID 28088315)

Saponins results in increased cleavage of protein:
- CASP3, CASP9, PARP1 (PMID 28088315)

Saponins results in increased phosphorylation of protein:
- MAPK1, MAPK3 (PMID 16113053)
- NOS3 (PMID 20230881)

Saponins results in increased metabolism of protein:
- CASP3, CASP9 (PMID 12856725)

Saponins results in increased activity of protein:
- PPARG (PMID 21889336)
- RAF1 (PMID 16113053)

Saponins results in decreased activity of protein:
- CDK2 (PMID 15471899)

Saponins affects the activity of protein:
- KCNH2 (PMID 15842772)

Saponins results in decreased expression of protein:
- SQSTM1 (PMID 28088315)

Interactions in context:
- Saponins results in decreased activity of and results in decreased phosphorylation of AKT1 protein (PMID 16113053)
- Saponins inhibits the reaction [Hydrogen Peroxide results in increased expression of CASP3 mRNA] (PMID 29274434)
- Saponins inhibits the reaction [Hydrogen Peroxide results in increased expression of CASP9 mRNA] (PMID 29274434)
- brusatol inhibits the reaction [Saponins inhibits the reaction [Hydrogen Peroxide results in decreased expression of CAT mRNA]] (PMID 29274434)
- Saponins inhibits the reaction [Hydrogen Peroxide results in decreased activity of CAT protein] (PMID 29274434)
- Saponins inhibits the reaction [Hydrogen Peroxide results in decreased expression of CAT mRNA] (PMID 29274434)
- Saponins inhibits the reaction [Hydrogen Peroxide results in increased expression of CXCL8 mRNA] (PMID 29274434)
- Saponins inhibits the reaction [Hydrogen Peroxide results in increased secretion of CXCL8 protein] (PMID 29274434)
- Saponins inhibits the reaction [Hydrogen Peroxide results in decreased expression of GCLM mRNA] (PMID 29274434)
- catalpol promotes the reaction [Saponins inhibits the reaction [triptolide results in increased expression of GPT protein]] (PMID 30682494)
- NFE2L2 protein affects the reaction [catalpol promotes the reaction [Saponins inhibits the reaction [triptolide results in increased expression of GPT protein]]] (PMID 30682494)
- NFE2L2 protein affects the reaction [Saponins promotes the reaction [catalpol inhibits the reaction [triptolide results in increased expression of GPT protein]]] (PMID 30682494)
- Saponins inhibits the reaction [triptolide results in increased expression of GPT protein] (PMID 30682494)
- Saponins promotes the reaction [catalpol inhibits the reaction [triptolide results in increased expression of GPT protein]] (PMID 30682494)
- Saponins inhibits the reaction [Hydrogen Peroxide results in decreased expression of GPX1 mRNA] (PMID 29274434)
- [triptolide co-treated with catalpol co-treated with Saponins] results in increased expression of HMOX1 protein (PMID 30682494)
- [triptolide co-treated with Saponins] results in increased expression of HMOX1 protein (PMID 30682494)
- brusatol inhibits the reaction [Saponins inhibits the reaction [Hydrogen Peroxide results in increased expression of IL1B mRNA]] (PMID 29274434)
- Saponins inhibits the reaction [Hydrogen Peroxide results in increased expression of IL1B mRNA] (PMID 29274434)
- Saponins inhibits the reaction [Hydrogen Peroxide results in increased secretion of IL1B protein] (PMID 29274434)
- Saponins inhibits the reaction [Hydrogen Peroxide results in increased expression of IL6 mRNA] (PMID 29274434)
- Saponins inhibits the reaction [Hydrogen Peroxide results in increased secretion of IL6 protein] (PMID 29274434)
- brusatol inhibits the reaction [Saponins inhibits the reaction [Hydrogen Peroxide results in decreased expression of NFE2L2 protein]] (PMID 29274434)
- [catalpol co-treated with Saponins co-treated with triptolide] affects the localization of NFE2L2 protein (PMID 30682494)
- catalpol inhibits the reaction [Saponins inhibits the reaction [triptolide results in decreased phosphorylation of NFE2L2 protein]] (PMID 30682494)
- [Saponins co-treated with triptolide] affects the localization of NFE2L2 protein (PMID 30682494)
- Saponins inhibits the reaction [Hydrogen Peroxide results in decreased expression of NFE2L2 mRNA] (PMID 29274434)
- Saponins inhibits the reaction [Hydrogen Peroxide results in decreased expression of NFE2L2 protein] (PMID 29274434)
- Saponins inhibits the reaction [triptolide results in decreased phosphorylation of NFE2L2 protein] (PMID 30682494)
- Saponins promotes the reaction [catalpol inhibits the reaction [triptolide results in decreased expression of NFE2L2 mRNA]] (PMID 30682494)
- Saponins promotes the reaction [[triptolide co-treated with catalpol] results in increased expression of NFE2L2 protein] (PMID 30682494)
- [triptolide co-treated with Saponins] results in increased expression of NFE2L2 protein (PMID 30682494)
- Saponins inhibits the reaction [TNF protein results in increased expression of NOS2 mRNA] (PMID 21889336)
- catalpol promotes the reaction [[triptolide co-treated with Saponins] results in increased expression of NQO1 protein] (PMID 30682494)
- Saponins inhibits the reaction [Hydrogen Peroxide results in decreased expression of NQO1 mRNA] (PMID 29274434)
- Saponins promotes the reaction [[triptolide co-treated with catalpol] results in increased expression of NQO1 protein] (PMID 30682494)
- [triptolide co-treated with Saponins] results in increased expression of NQO1 protein (PMID 30682494)
- Saponins inhibits the reaction [TNF protein results in increased expression of PTGS2 mRNA] (PMID 21889336)
- brusatol inhibits the reaction [Saponins inhibits the reaction [Hydrogen Peroxide results in decreased expression of SESN1 mRNA]] (PMID 29274434)
- Saponins inhibits the reaction [Hydrogen Peroxide results in decreased expression of SESN1 mRNA] (PMID 29274434)
- Saponins inhibits the reaction [Hydrogen Peroxide results in decreased expression of SESN2 mRNA] (PMID 29274434)
- Saponins inhibits the reaction [Hydrogen Peroxide results in decreased expression of SESN3 mRNA] (PMID 29274434)
- brusatol inhibits the reaction [Saponins inhibits the reaction [Hydrogen Peroxide results in decreased expression of SOD1 mRNA]] (PMID 29274434)
- Saponins inhibits the reaction [Hydrogen Peroxide results in decreased expression of SOD1 mRNA] (PMID 29274434)

Effects on cell and tissue processes:
- 3-methyladenine affects the reaction [Saponins results in increased apoptotic process], in Breast, Cell Line, Tumor (PMID 28088315)
- 3-methyladenine affects the reaction [Saponins results in increased apoptotic process], in MCF-7 Cells (PMID 28088315)
- bafilomycin A1 affects the reaction [Saponins results in increased apoptotic process], in MCF-7 Cells (PMID 28088315)
- Saponins results in increased apoptotic process, in Neuroglia, Cell Line, Tumor (PMID 12856725)
- Saponins results in increased apoptotic process, in MCF-7 Cells (PMID 28088315)
- Saponins results in increased apoptotic process, in Breast, Cell Line, Tumor (PMID 28088315)
- Saponins results in increased autophagy, in MCF-7 Cells (PMID 28088315)
- Saponins inhibits the reaction [Hydrogen Peroxide results in increased cell death], in Retinal Pigment Epithelium, Cell Line (PMID 29274434)
- Saponins results in increased cell death, in Odontoblasts, Cell Line (PMID 33248029)
- [catalpol co-treated with Saponins] affects the reaction [triptolide affects cell growth], in Hepatocytes, Cell Line (PMID 30682494)
- Saponins affects the reaction [triptolide affects cell growth], in Hepatocytes, Cell Line (PMID 30682494)
- 3-methyladenine affects the reaction [Saponins results in decreased cell population proliferation], in MCF-7 Cells (PMID 28088315)
- 3-methyladenine affects the reaction [Saponins results in decreased cell population proliferation], in Breast, Cell Line, Tumor (PMID 28088315)
- bafilomycin A1 affects the reaction [Saponins results in decreased cell population proliferation], in MCF-7 Cells (PMID 28088315)
- bafilomycin A1 affects the reaction [Saponins results in decreased cell population proliferation], in Breast, Cell Line, Tumor (PMID 28088315)
- Saponins results in decreased cell population proliferation, in MCF-7 Cells (PMID 28088315)
- Saponins results in decreased cell population proliferation, in Breast, Cell Line, Tumor (PMID 28088315)
- Saponins results in decreased cellular metabolic process, in Odontoblasts, Cell Line (PMID 33248029)
- Saponins results in decreased cellular metabolic process, in Hep G2 Cells (PMID 32910235)
- [catalpol co-treated with Saponins] inhibits the reaction [triptolide results in decreased glutathione biosynthetic process], in Hepatocytes, Cell Line (PMID 30682494)
- NFE2L2 protein affects the reaction [[catalpol co-treated with Saponins] inhibits the reaction [triptolide results in decreased glutathione biosynthetic process]], in Hepatocytes, Cell Line (PMID 30682494)
- Saponins inhibits the reaction [Hydrogen Peroxide results in decreased glutathione biosynthetic process], in Retinal Pigment Epithelium, Cell Line (PMID 29274434)
- Saponins inhibits the reaction [triptolide results in decreased glutathione biosynthetic process], in Hepatocytes, Cell Line (PMID 30682494)
- Saponins inhibits the reaction [Hydrogen Peroxide results in increased lipid catabolic process], in Retinal Pigment Epithelium, Cell Line (PMID 29274434)
- [catalpol co-treated with Saponins] inhibits the reaction [triptolide results in increased reactive oxygen species biosynthetic process], in Hepatocytes, Cell Line (PMID 30682494)
- Saponins inhibits the reaction [Hydrogen Peroxide results in increased reactive oxygen species biosynthetic process], in Retinal Pigment Epithelium, Cell Line (PMID 29274434)
- Saponins inhibits the reaction [triptolide results in increased reactive oxygen species biosynthetic process], in Hepatocytes, Cell Line (PMID 30682494)
- Saponins affects regulation of mitochondrial membrane potential, in Neuroglia, Cell Line, Tumor (PMID 12856725)
- [catalpol co-treated with Saponins] inhibits the reaction [triptolide results in decreased superoxide dismutase activity], in Hepatocytes, Cell Line (PMID 30682494)
- NFE2L2 protein affects the reaction [[catalpol co-treated with Saponins] inhibits the reaction [triptolide results in decreased superoxide dismutase activity]], in Hepatocytes, Cell Line (PMID 30682494)
- Saponins inhibits the reaction [Hydrogen Peroxide results in decreased superoxide dismutase activity], in Retinal Pigment Epithelium, Cell Line (PMID 29274434)
- Saponins inhibits the reaction [triptolide results in decreased superoxide dismutase activity], in Hepatocytes, Cell Line (PMID 30682494)
